Magnesium Chloride
Torpedo marmorata, Comparative Toxicogenomics Database, MeSH D015636

Magnesium Chloride results in increased activity of protein:
- ACHE (PMID 3075)
